Developmental Disabilities
Organism: Homo sapiens
Source: DisGeNet, disease

Members (23):
ARFGAP1, AS3MT, CAMKMT, CBL, CHRNA4, CNTN4, DOCK8, DRD2, KCNQ2, KCNT1, LRP2, MECP2, NANS, NTRK2, PMP22, PNKP, PTEN, SHANK3, SLC2A1, SLC33A1, SLC4A4, SLC6A8, STAMBP